DUSP5: innate immunity interactions
Curated in InnateDB. Organism: Homo sapiens.

DUSP5 interacts with ELAVL1 (physical association; DUSP5 rna). anti bait coimmunoprecipitation, epithelial cell, cervical cancer cell line, PMID 19322201